Type: protein
Organism: Homo sapiens

Curated causal relations that act on it:
SPI1 (Transcription factor PU.1) increases the expression of [this protein] by transcriptional regulation (indirect).
  Evidence (PMID 16046394): NFATc1 expression results in the activation of the [this protein] promoter, which was found to be further enhanced by co-expression of PU.1 and microphthalmia-associated transcription factor (MITF).

Regulated entity: OSCAR
Identifier: Q8IYS5
Protein name: Osteoclast-associated immunoglobulin-like receptor